FMN regulon
Clostridiales bacterium 1_7_47_FAA, RegPrecise 3

Biological process: Riboflavin biosynthesis
Effector: Flavin mononucleotide
Regulator family: RF00050
Regulog: FMN - Clostridia-3
Regulator type: RNA regulatory element
Size: 5 genes in 2 operons
Method: comparative genomics reconstruction; positions are relative to the first gene's start codon

Regulated operons:
Operon ribD-ribE-ribBA-ribH
  Element: AATATCTTCAGGGCA... at -499 (score 113.7)
  ribD (Cbac1_010100006733): Diaminohydroxyphosphoribosylaminopyrimidine deaminase (EC 3.5.4.26) / 5-amino-6-(5-phosphoribosylamino)uracil reductase (EC 1.1.1.193)
  ribE (Cbac1_010100006738): Riboflavin synthase alpha chain (EC 2.5.1.9)
  ribBA (Cbac1_010100006743): 3,4-dihydroxy-2-butanone 4-phosphate synthase / GTP cyclohydrolase II (EC 3.5.4.25)
  ribH (Cbac1_010100006748): 6,7-dimethyl-8-ribityllumazine synthase (EC 2.5.1.9)
Operon ribU
  Element: ATAAGTTCTTCGGGG... at -127 (score 108.1)
  ribU (Cbac1_010100023592): Substrate-specific component RibU of riboflavin ECF transporter
